Organism: Homo sapiens

Regulation collected from pathway and interaction resources:
PRKACA (cAMP-dependent protein kinase catalytic subunit alpha) inhibits [this gene product] [HPRD, HPRD-phos, PhosphoPoint, PhosphoSite, SIGNOR, iPTMnet, phosphoELM; PMID 2114109, 2155236, 7822264, 9099667, 12177195, 12686604, 11918673, 19170683, 31682229]
AURKB (Aurora kinase B) activates (majority of sources) or inhibits [this gene product] [HPRD, PhosphoPoint, PhosphoSite, SIGNOR, SPIKE, dbPTM, iPTMnet, phosphoELM; PMID 12177195, 12686604, 2114109, 2155236, 7822264, 9099667, 8647894, 11940606]
ROCK1 (Rho-associated protein kinase 1) inhibits [this gene product] [BEL-Large-Corpus, HPRD, HPRD-phos, PhosphoPoint, PhosphoSite, SIGNOR, dbPTM, iPTMnet, phosphoELM; PMID 2114109, 2155236, 7822264, 9099667, 12177195, 12686604, 15212693]
CAMK2A (Calcium/calmodulin-dependent protein kinase type II subunit alpha) inhibits [this gene product] [HPRD, PhosphoPoint, PhosphoSite, SIGNOR, iPTMnet, phosphoELM; PMID 2114109, 2155236, 7822264, 9099667, 12177195, 12686604]
CAMK2B (Calcium/calmodulin-dependent protein kinase type II subunit beta) acts on [this gene product] [PhosphoPoint, PhosphoSite; PMID 12177195, 12686604, 2114109, 2155236, 7822264, 9099667]
CAMK2D (Calcium/calmodulin-dependent protein kinase type II subunit delta) acts on [this gene product] [PhosphoPoint, PhosphoSite; PMID 12177195, 12686604, 2114109, 2155236, 7822264, 9099667]
CAMK2G (Calcium/calmodulin-dependent protein kinase type II subunit gamma) acts on [this gene product] [PhosphoPoint, PhosphoSite; PMID 12177195, 12686604, 2114109, 2155236, 7822264, 9099667]
CDK1 (Cyclin-dependent kinase 1) activates [this gene product] [HPRD, HPRD-phos, NetworKIN, PhosphoPoint, PhosphoSite, REACH, Sparser, Wang, iPTMnet, phosphoELM; PMID 12177195, 7822264, 17570479, 1379174, 27565725, 9832553]
PRKCA (Protein kinase C alpha type) inhibits [this gene product] [HPRD, HPRD-phos, PhosphoPoint, PhosphoSite, SIGNOR, iPTMnet, phosphoELM; PMID 2114109, 2155236, 7822264, 9099667, 12177195, 12686604]
ROCK2 (Rho-associated protein kinase 2) acts on [this gene product] [HPRD, PhosphoPoint, PhosphoSite, phosphoELM; PMID 12177195, 12686604, 2114109, 2155236, 7822264, 9099667]
NFIA (Nuclear factor 1 A-type) acts on [this gene product] [SPIKE; PMID 1918004, 2398353]
S100A1 (Protein S100-A1) inhibits [this gene product] [HPRD, SPIKE, Wang; PMID 10510252, 16189514]
SRC (Proto-oncogene tyrosine-protein kinase Src) acts on [this gene product] [HPRD, PhosphoPoint, SPIKE; PMID 11379820, 16189514]
PRKCB (Protein kinase C beta type) acts on [this gene product] [HPRD, NetworKIN, PhosphoSite, phosphoELM; PMID 17570479]
Signalling regulators without a cited paper, each activates [this gene product]: ADCYAP1, CNTF, FGF2, HEPACAM, IER3, IL6 [Wang]
Signalling regulators without a cited paper, each acts on [this gene product]: PRKCD, PRKCE, PRKCG [HPRD, PhosphoSite, phosphoELM]; PRNP [SPIKE]
STAT3 (Signal transducer and activator of transcription 3) induces transcription of [this gene product] [ExTRI, KEGG, NTNU.Curated, TFactS, TRRUST, DoRothEA confidence A; PMID 10737606, 11740937, 14754894, 15816866, 17161614, 19609931, 20460434, 21833841]
FOSB+JUN complex induces transcription of [this gene product] [ExTRI, GEREDB, NTNU.Curated; PMID 15861185, 16565071, 20946255, 24123203]
FOSB+JUNB complex induces transcription of [this gene product] [ExTRI, GEREDB, NTNU.Curated; PMID 15861185, 16565071, 20946255, 24123203]
FOSB+JUND complex induces transcription of [this gene product] [ExTRI, GEREDB, NTNU.Curated; PMID 15861185, 16565071, 20946255, 24123203]
FOSL1+JUN complex induces transcription of [this gene product] [ExTRI, GEREDB, NTNU.Curated; PMID 15861185, 16565071, 20946255, 24123203]
FOSL1+JUNB complex induces transcription of [this gene product] [ExTRI, GEREDB, NTNU.Curated; PMID 15861185, 16565071, 20946255, 24123203]
FOSL1+JUND complex induces transcription of [this gene product] [ExTRI, GEREDB, NTNU.Curated; PMID 15861185, 16565071, 20946255, 24123203]
FOSL2+JUN complex induces transcription of [this gene product] [ExTRI, GEREDB, NTNU.Curated; PMID 15861185, 16565071, 20946255, 24123203]
FOSL2+JUNB complex induces transcription of [this gene product] [ExTRI, GEREDB, NTNU.Curated; PMID 15861185, 16565071, 20946255, 24123203]
FOSL2+JUND complex induces transcription of [this gene product] [ExTRI, GEREDB, NTNU.Curated; PMID 15861185, 16565071, 20946255, 24123203]
FOS+JUN complex induces transcription of [this gene product] [ExTRI, GEREDB, NTNU.Curated; PMID 15861185, 16565071, 20946255, 24123203]
FOS+JUNB complex induces transcription of [this gene product] [ExTRI, GEREDB, NTNU.Curated; PMID 15861185, 16565071, 20946255, 24123203]
FOS+JUND complex induces transcription of [this gene product] [ExTRI, GEREDB, NTNU.Curated; PMID 15861185, 16565071, 20946255, 24123203]
JUN complex induces transcription of [this gene product] [ExTRI, GEREDB, NTNU.Curated; PMID 15861185, 16565071, 20946255, 24123203]
JUNB complex induces transcription of [this gene product] [ExTRI, GEREDB, NTNU.Curated; PMID 15861185, 16565071, 20946255, 24123203]
JUNB+JUND complex induces transcription of [this gene product] [ExTRI, GEREDB, NTNU.Curated; PMID 15861185, 16565071, 20946255, 24123203]
JUND complex induces transcription of [this gene product] [ExTRI, GEREDB, NTNU.Curated; PMID 15861185, 16565071, 20946255, 24123203]
JUN+JUNB complex induces transcription of [this gene product] [ExTRI, GEREDB, NTNU.Curated; PMID 15861185, 16565071, 20946255, 24123203]
JUN+JUND complex induces transcription of [this gene product] [ExTRI, GEREDB, NTNU.Curated; PMID 15861185, 16565071, 20946255, 24123203]
NFIC (Nuclear factor 1 C-type) induces transcription of [this gene product] [ExTRI, RegNetwork, TFactS, TRED, TRRUST, DoRothEA confidence A; PMID 16565071, 16606365, 19540848, 23839947]
NFKB1 complex induces transcription of [this gene product] [ExTRI, TRRUST; PMID 10098836, 16516312, 20471977]
NFKB1+NFKB2 complex induces transcription of [this gene product] [ExTRI, TRRUST; PMID 10098836, 16516312, 20471977]
NFKB1+REL complex induces transcription of [this gene product] [ExTRI, TRRUST; PMID 10098836, 16516312, 20471977]
NFKB1+RELA complex induces transcription of [this gene product] [ExTRI, TRRUST; PMID 10098836, 16516312, 20471977]
NFKB1+RELB complex induces transcription of [this gene product] [ExTRI, TRRUST; PMID 10098836, 16516312, 20471977]
NFKB2 complex induces transcription of [this gene product] [ExTRI, TRRUST; PMID 10098836, 16516312, 20471977]
NFKB2+REL complex induces transcription of [this gene product] [ExTRI, TRRUST; PMID 10098836, 16516312, 20471977]
NFKB2+RELA complex induces transcription of [this gene product] [ExTRI, TRRUST; PMID 10098836, 16516312, 20471977]
NFKB2+RELB complex induces transcription of [this gene product] [ExTRI, TRRUST; PMID 10098836, 16516312, 20471977]
REL complex induces transcription of [this gene product] [ExTRI, TRRUST; PMID 10098836, 16516312, 20471977]
RELA complex induces transcription of [this gene product] [ExTRI, TRRUST; PMID 10098836, 16516312, 20471977]
RELA+RELB complex induces transcription of [this gene product] [ExTRI, TRRUST; PMID 10098836, 16516312, 20471977]
RELB complex induces transcription of [this gene product] [ExTRI, TRRUST; PMID 10098836, 16516312, 20471977]
REL+RELA complex induces transcription of [this gene product] [ExTRI, TRRUST; PMID 10098836, 16516312, 20471977]
REL+RELB complex induces transcription of [this gene product] [ExTRI, TRRUST; PMID 10098836, 16516312, 20471977]
JUN (Transcription factor Jun) induces transcription of [this gene product] [ExTRI, NFIRegulomeDB, NTNU.Curated, PAZAR, DoRothEA confidence D; PMID 24123203, 8515262]
NFKB1 (Nuclear factor NF-kappa-B p105 subunit) induces transcription of [this gene product] [TRRUST, DoRothEA confidence D; PMID 16516312, 20471977]
RELA (Transcription factor p65) induces transcription of [this gene product] [TRRUST, DoRothEA confidence D; PMID 16516312, 20471977]
AR (Androgen receptor) regulates transcription of [this gene product] [HTRIdb; PMID 20610535]
EGR1 (Early growth response protein 1) induces transcription of [this gene product] [ExTRI, NTNU.Curated, PAZAR, DoRothEA confidence D; PMID 20414733]
EP300 (Histone acetyltransferase p300) induces transcription of [this gene product] [TRRUST; PMID 20414733]
NR2E1 (Nuclear receptor subfamily 2 group E member 1) induces transcription of [this gene product] [Pavlidis2021; PMID 22194602]
SOX2 (Transcription factor SOX-2) induces transcription of [this gene product] [Pavlidis2021; PMID 22194602]
hsa-miR-140 targets the mRNA of [this gene product] [miRTarBase; PMID 33987369]
hsa-miR-146a-3p targets the mRNA of [this gene product] [miRTarBase; PMID 33968923]
Phosphorylation at Thr7 by ROCK1 [HPRD, KEA, PhosphoSite, SIGNOR, dbPTM, phosphoELM; PMID 9099667, 12177195, 12686604]; AURKB [HPRD, KEA, PhosphoSite, SIGNOR, dbPTM, phosphoELM; PMID 12177195, 12686604, 9099667]; ROCK2 [HPRD, KEA, PhosphoSite, phosphoELM; PMID 12177195, 12686604, 9099667]; PRKACA [HPRD, PhosphoSite, SIGNOR, phosphoELM; PMID 2155236]
Phosphorylation at Ser8 by CDK1 [HPRD, KEA, PhosphoSite, REACH, Sparser, phosphoELM; PMID 12177195, 7822264, 1379174, 27565725, 9832553]; PRKACA [HPRD, PhosphoSite, phosphoELM]
Phosphorylation at Ser13 by ROCK1 [HPRD, KEA, PhosphoSite, SIGNOR, dbPTM, phosphoELM; PMID 2114109, 2155236, 7822264, 9099667, 12177195, 12686604]; AURKB [HPRD, KEA, PhosphoSite, SIGNOR, dbPTM, phosphoELM; PMID 12177195, 12686604, 2114109, 2155236, 7822264, 9099667]; CAMK2A [HPRD, KEA, PhosphoSite, SIGNOR, phosphoELM; PMID 12177195, 12686604, 2114109, 2155236, 7822264, 9099667]; PRKCA [HPRD, KEA, PhosphoSite, SIGNOR, phosphoELM; PMID 2114109, 2155236, 7822264, 9099667, 12177195, 12686604]; PRKACA [HPRD, KEA, PhosphoSite, SIGNOR, phosphoELM; PMID 2114109, 2155236, 7822264, 9099667, 12177195, 12686604]; ROCK2 [HPRD, KEA, PhosphoSite, phosphoELM; PMID 12177195, 12686604, 2114109, 2155236, 7822264, 9099667]; CAMK2B [KEA; PMID 12177195, 12686604, 2114109, 2155236, 7822264, 9099667]; CAMK2D [KEA; PMID 12177195, 12686604, 2114109, 2155236, 7822264, 9099667]; CAMK2G [KEA; PMID 12177195, 12686604, 2114109, 2155236, 7822264, 9099667]; PRKCB [HPRD, PhosphoSite, phosphoELM]; PRKCG [HPRD, PhosphoSite, phosphoELM]; PRKCD [HPRD, PhosphoSite, phosphoELM]; PRKCE [HPRD, PhosphoSite, phosphoELM]
Phosphorylation at Ser17 by ROCK1 [HPRD, KEA, PhosphoSite, phosphoELM; PMID 2114109, 2155236, 7822264, 12177195]; CAMK2A [HPRD, KEA, PhosphoSite, SIGNOR, phosphoELM; PMID 12177195, 2114109, 2155236, 7822264]; PRKCA [HPRD, KEA, PhosphoSite, phosphoELM; PMID 2114109, 2155236, 7822264, 12177195]; PRKACA [HPRD, KEA, PhosphoSite, phosphoELM; PMID 2114109, 2155236, 7822264, 12177195]; ROCK2 [KEA; PMID 12177195, 2114109, 2155236, 7822264]; CAMK2B [KEA; PMID 12177195, 2114109, 2155236, 7822264]; CAMK2D [KEA; PMID 12177195, 2114109, 2155236, 7822264]; CAMK2G [KEA; PMID 12177195, 2114109, 2155236, 7822264]; PRKCB [HPRD, PhosphoSite, phosphoELM]; PRKCG [HPRD, PhosphoSite, phosphoELM]; PRKCD [HPRD, PhosphoSite, phosphoELM]; PRKCE [HPRD, PhosphoSite, phosphoELM]
Phosphorylation at Ser38 by ROCK1 [BEL-Large-Corpus, HPRD, KEA, PhosphoSite, SIGNOR, dbPTM, phosphoELM; PMID 2114109, 2155236, 7822264, 12177195, 12686604, 9099667, 15212693]; AURKB [HPRD, KEA, PhosphoSite, SIGNOR, dbPTM, phosphoELM; PMID 12177195, 12686604, 2114109, 2155236, 7822264, 9099667]; CAMK2A [HPRD, KEA, PhosphoSite, SIGNOR, phosphoELM; PMID 12177195, 12686604, 2114109, 2155236, 7822264, 9099667]; PRKCA [HPRD, KEA, PhosphoSite, SIGNOR, phosphoELM; PMID 2114109, 2155236, 7822264, 12177195, 12686604, 9099667]; PRKACA [HPRD, KEA, PhosphoSite, SIGNOR, phosphoELM; PMID 2114109, 2155236, 7822264, 12177195, 12686604, 9099667]; ROCK2 [HPRD, KEA, PhosphoSite, phosphoELM; PMID 12177195, 12686604, 2114109, 2155236, 7822264, 9099667]; CAMK2B [KEA; PMID 12177195, 12686604, 2114109, 2155236, 7822264, 9099667]; CAMK2D [KEA; PMID 12177195, 12686604, 2114109, 2155236, 7822264, 9099667]; CAMK2G [KEA; PMID 12177195, 12686604, 2114109, 2155236, 7822264, 9099667]; PRKCB [HPRD, KEA, PhosphoSite, phosphoELM; PMID 17570479]; PRKCG [HPRD, PhosphoSite, phosphoELM]; PRKCD [HPRD, PhosphoSite, phosphoELM]; PRKCE [HPRD, PhosphoSite, phosphoELM]
Phosphorylation at Ser393 by CAMK2A [HPRD, KEA, SIGNOR; PMID 2114109, 7822264]
Binding partners, no direction known: ABI2 [HuRI, IntAct; PMID 32296183, 32814053]; APP [HINT, InnateDB, SPIKE; PMID 16049941, 21832049, 17145710]; CEP76 [HPRD, SPIKE; PMID 16189514, 17145710]; CWF19L2 [HuRI, IntAct; PMID 32296183, 32814053]; DES [HINT, HuRI, IntAct; PMID 33961781, 32296183, 32814053]; [this gene product] [HINT, HuRI, IntAct; PMID 25910212, 30126635, 25416956, 32296183]; GOLGA2 [HINT, IntAct; PMID 25910212, 25416956, 32296183]; GRAP2 [HPRD, SPIKE; PMID 16189514]; KIAA0408 [HPRD, IntAct, SPIKE; PMID 16189514, 31515488, 32814053]; KRT13 [HINT, HuRI, IntAct; PMID 25910212, 32296183]; KRT15 [HINT, HuRI, IntAct; PMID 25910212, 25416956, 32296183]; KRT19 [HINT, HuRI, IntAct; PMID 25910212, 32296183, 32814053]; LGALS14 [HuRI, IntAct; PMID 25416956, 31515488, 32296183]; MEN1 [HPRD, SPIKE; PMID 12169273, 16189514]; MYBPHL [HuRI, IntAct; PMID 32296183, 32814053]; NEFL [HINT, HuRI, IntAct; PMID 26871637, 33961781, 32296183, 32814053]; NXF1 [HuRI, IntAct; PMID 25416956, 31515488, 32296183]; PDLIM1 [HPRD, IntAct, SPIKE; PMID 16189514, 29892012, 31515488]; PDLIM7 [HPRD, SPIKE; PMID 16189514, 16713569]; PDZK1 [HPRD, IntAct, SPIKE; PMID 16189514, 32814053]; PIAS2 [HINT, HuRI, IntAct; PMID 25910212, 32296183]; POM121 [HPRD, SPIKE; PMID 16189514, 16713569]; PSEN1 [HPRD, Lit-BM-17, SPIKE; PMID 12058025, 16189514]; RIBC2 [HPRD, SPIKE; PMID 16189514]; S100B [HPRD, SPIKE; PMID 10510252, 16189514]; SH3YL1 [HPRD, IntAct, SPIKE; PMID 16189514, 25416956]; SMARCB1 [HINT, IntAct; PMID 27229929, 32814053]; STAT1 [SPIKE; PMID 20936779]; SYNC [HINT, IntAct; PMID 33961781, 32814053]; TRIM27 [HINT, IntAct; PMID 25910212, 25416956]
Binding partners, no direction known: TUBGCP4 [HPRD, SPIKE; PMID 16189514]; UBASH3A [HINT, HuRI; PMID 35914814]; VIM [HINT, HPRD, HuRI, IntAct, SPIKE; PMID 33961781, 16189514, 32296183, 32814053]; ZNF774 [HuRI, IntAct; PMID 32296183, 32814053]

Intercellular roles and location: adhesion, cell adhesion, intracellular, plasma membrane

Target: GFAP
Identifier: P14136
Protein name: Glial fibrillary acidic protein